# Phosphatidylethanolamine (PE) biosynthesis, ethanolamine => PE
KEGG module M00092
Class: Pathway modules > Lipid metabolism > Lipid metabolism

[Reaction steps]
Step 1: Ethanolamine => Ethanolamine phosphate. ATP + Ethanolamine <=> ADP + Ethanolamine phosphate (R01468, EC 2.7.1.82); catalysed by ethanolamine kinase (ETNK, EKI, K00894), choline/ethanolamine kinase (CHK, K14156). Genes: human ETNK2, ETNK1, CHKA, CHKB; budding yeast EKI1; Arabidopsis emb1187, CK1, AT1G74320, AT4G09760.
Step 2: Ethanolamine phosphate => CDP-ethanolamine. CTP + Ethanolamine phosphate <=> Diphosphate + CDP-ethanolamine (R02038, EC 2.7.7.14); catalysed by ethanolamine-phosphate cytidylyltransferase (PCYT2, K00967). Genes: human PCYT2; budding yeast ECT1; Arabidopsis PECT1.
Step 3: CDP-ethanolamine => Phosphatidylethanolamine. CDP-ethanolamine + 1,2-Diacyl-sn-glycerol <=> CMP + Phosphatidylethanolamine (R02057, EC 2.7.8.1); catalysed by ethanolaminephosphotransferase (EPT1, K00993), choline/ethanolamine phosphotransferase (CEPT1, K13644). Genes: human SELENOI, CEPT1; budding yeast EPT1; Arabidopsis AAPT1, AAPT2.

[Required orthologs, block by block]
Step 1: ethanolamine kinase (ETNK, EKI, K00894) or choline/ethanolamine kinase (CHK, K14156)
Step 2: ethanolamine-phosphate cytidylyltransferase (PCYT2, K00967)
Step 3: ethanolaminephosphotransferase (EPT1, K00993) or choline/ethanolamine phosphotransferase (CEPT1, K13644)

[Logical definition]
(K00894,K14156) K00967 (K00993,K13644)

[Organisms with the complete set]
  1176 genomes: Animals 810, Plants 178, Fungi 119, Protists 46, Other 23
  Including Homo sapiens (human), Mus musculus (house mouse), Drosophila melanogaster (fruit fly), Caenorhabditis elegans (nematode), Saccharomyces cerevisiae (budding yeast), Arabidopsis thaliana (thale cress)

[Pathways]
  Glycerophospholipid metabolism (map00564)
  Metabolic pathways (map01100)
